Ortholog: uncharacterized protein
KEGG ortholog K06889

[Functional classification]
* KEGG Orthology (KO) > Not Included in Pathway or Brite > Poorly characterized > Function unknown

[Genes in model organisms]
* Arabidopsis thaliana (thale cress): AT3G47590
* Escherichia coli K-12 MG1655: ycjY, yfhR, yjfP
* Bacillus subtilis subsp. subtilis 168: yitV, yqkD
* Oryza sativa japonica (Japanese rice): 4323861, 4339458
* Mycobacterium tuberculosis H37Rv: Rv2307c
* Pseudomonas aeruginosa PAO1: PA1680, PA2168, PA2218, PA3695, PA3829

[Cross-references]
* COG: COG1073
